RIPK2 (Homo sapiens): relations recorded in INOH
These relations were computed from reaction records, so a cited paper may support only one of the underlying steps. Where INOH names a whole class, such as kinases, every member is listed, tested or not.

RIPK2 changes the state of AKT1 [PMID 13678960, 15996891, 16303314]; AKT2 [PMID 13678960, 15996891, 16303314]; AKT3 [PMID 13678960, 15996891, 16303314].
RIPK2 controls phosphorylation of AKT1 [PMID 15996891, 16303314]; AKT2 [PMID 15996891, 16303314]; AKT3 [PMID 15996891, 16303314].